ALOX5
Organism: Homo sapiens
Identifier: P09917
Protein name: Polyunsaturated fatty acid 5-lipoxygenase

Regulation collected from pathway and interaction resources:
- MAPKAPK2 (MAP kinase-activated protein kinase 2) activates ALOX5 [HINT, HPRD, KEGG, PhosphoPoint, PhosphoSite, REACH, RLIMS-P, Reactome, SIGNOR, Sparser, dbPTM, iPTMnet, phosphoELM; PMID 11844797, 24860872, 10779545, 12205041, 12670876, 16165096, 18978352, 26173130, 28257804, 16005851, 26210919, 31871543]
- ALOX5AP (Arachidonate 5-lipoxygenase-activating protein) activates ALOX5 [BioGRID, CellTalkDB, Fantom5, Guide2Pharma, HPRD, InnateDB, iTALK, scConnect; PMID 26327594, 26396238, 9445303, 19233132]
- CAMK2A (Calcium/calmodulin-dependent protein kinase type II subunit alpha) activates ALOX5 [HPRD, PhosphoPoint, PhosphoSite, SIGNOR, iPTMnet, phosphoELM; PMID 10779545, 11844797, 18978352]
- PRKACA (cAMP-dependent protein kinase catalytic subunit alpha) inhibits ALOX5 [HPRD, PhosphoSite, SIGNOR, iPTMnet, phosphoELM; PMID 15280375, 16230355, 26210919]
- FGR (Tyrosine-protein kinase Fgr) acts on ALOX5 [PhosphoSite; PMID 24860872]
- MAPK1 (Mitogen-activated protein kinase 1) activates ALOX5 [PhosphoSite, SIGNOR, iPTMnet; PMID 12670876]
- MAPK3 (Mitogen-activated protein kinase 3) activates ALOX5 [SIGNOR, iPTMnet; PMID 12670876]
- MYC (Myc proto-oncogene protein) inhibits ALOX5 [SPIKE; PMID 17093053]
- PTGS2 (Prostaglandin G/H synthase 2) acts on ALOX5 [CellTalkDB, Fantom5, iTALK; PMID 32196115]
- Signalling regulators without a cited paper, each activates ALOX5: CASP6, CSF2, IL13, TGFB1 [Wang]
- Signalling regulators without a cited paper, each acts on ALOX5: HCK, YES1 [PhosphoSite]; PRKX, PRKY [HPRD, PhosphoSite, phosphoELM]
- SP1 (Transcription factor Sp1) induces transcription of ALOX5 [DoRothEA-A, ExTRI, GEREDB, HTRI, HTRIdb, RegNetwork, SIGNOR, TRED, TRRUST, DoRothEA confidence A; PMID 10436859, 16364163, 16413224, 17894944, 19781662, 20554538, 2251250, 23720274, 9062372, 9698605]
- EGR1 (Early growth response protein 1) activates (majority of sources) or inhibits ALOX5 [DoRothEA-A, ExTRI, HOCOMOCO, HTRI, HTRIdb, JASPAR, PAZAR, RegNetwork, TRED, TRRUST, DoRothEA confidence A; PMID 10436859, 15517885, 16364163, 9062372, 9698605, 9806899]
- NFKB1 complex represses transcription of ALOX5 [ExTRI, TRRUST; PMID 15517885, 20554538, 23720274]
- NFKB1+NFKB2 complex represses transcription of ALOX5 [ExTRI, TRRUST; PMID 15517885, 20554538, 23720274]
- NFKB1+REL complex represses transcription of ALOX5 [ExTRI, TRRUST; PMID 15517885, 20554538, 23720274]
- NFKB1+RELA complex represses transcription of ALOX5 [ExTRI, TRRUST; PMID 15517885, 20554538, 23720274]
- NFKB1+RELB complex represses transcription of ALOX5 [ExTRI, TRRUST; PMID 15517885, 20554538, 23720274]
- NFKB2 complex represses transcription of ALOX5 [ExTRI, TRRUST; PMID 15517885, 20554538, 23720274]
- NFKB2+REL complex represses transcription of ALOX5 [ExTRI, TRRUST; PMID 15517885, 20554538, 23720274]
- NFKB2+RELA complex represses transcription of ALOX5 [ExTRI, TRRUST; PMID 15517885, 20554538, 23720274]
- NFKB2+RELB complex represses transcription of ALOX5 [ExTRI, TRRUST; PMID 15517885, 20554538, 23720274]
- REL complex represses transcription of ALOX5 [ExTRI, TRRUST; PMID 15517885, 20554538, 23720274]
- RELA complex represses transcription of ALOX5 [ExTRI, TRRUST; PMID 15517885, 20554538, 23720274]
- RELA+RELB complex represses transcription of ALOX5 [ExTRI, TRRUST; PMID 15517885, 20554538, 23720274]
- RELB complex represses transcription of ALOX5 [ExTRI, TRRUST; PMID 15517885, 20554538, 23720274]
- REL+RELA complex represses transcription of ALOX5 [ExTRI, TRRUST; PMID 15517885, 20554538, 23720274]
- REL+RELB complex represses transcription of ALOX5 [ExTRI, TRRUST; PMID 15517885, 20554538, 23720274]
- HDAC2 (Histone deacetylase 2) induces transcription of ALOX5 [TRRUST; PMID 21883892]
- HDAC3 (Histone deacetylase 3) induces transcription of ALOX5 [TRRUST; PMID 21883892]
- MBD1 (Methyl-CpG-binding domain protein 1) represses transcription of ALOX5 [ExTRI, SIGNOR, TRRUST, DoRothEA confidence D; PMID 19781662]
- MBD2 (Methyl-CpG-binding domain protein 2) represses transcription of ALOX5 [PAZAR, SIGNOR, TRRUST, DoRothEA confidence D; PMID 19781662]
- MECP2 (Methyl-CpG-binding protein 2) represses transcription of ALOX5 [SIGNOR, TRRUST, DoRothEA confidence D; PMID 19781662]
- MYB (Transcriptional activator Myb) induces transcription of ALOX5 [ExTRI, NTNU.Curated, RegNetwork, TRED, DoRothEA confidence D; PMID 9068066]
- NFKB1 (Nuclear factor NF-kappa-B p105 subunit) represses transcription of ALOX5 [TRRUST, DoRothEA confidence D; PMID 15517885]
- RELA (Transcription factor p65) represses transcription of ALOX5 [TRRUST, DoRothEA confidence D; PMID 15517885]
- STAT6 (Signal transducer and activator of transcription 6) regulates transcription of ALOX5 [PAZAR; PMID 21828071]
- TP53 (Cellular tumor antigen p53) induces transcription of ALOX5 [ExTRI, PAZAR, TRRUST, DoRothEA confidence A; PMID 17018618]
- VDR (Vitamin D3 receptor) induces transcription of ALOX5 [ARACNe-GTEx, HTRI, HTRIdb, DoRothEA confidence D; PMID 19837082]
- Small molecules without a cited paper, each acts on ALOX5: 126941 [CancerDrugsDB]
- Phosphorylation at Tyr43 by YES1 [PhosphoSite]; FGR [PhosphoSite]; HCK [PhosphoSite]
- Phosphorylation at Tyr54 by YES1 [PhosphoSite]; FGR [PhosphoSite]; HCK [PhosphoSite]
- Phosphorylation at Tyr95 by HCK [PhosphoSite]
- Phosphorylation at Ser272 by MAPKAPK2 [HPRD, KEA, PhosphoSite, REACH, RLIMS-P, Reactome, SIGNOR, Sparser, dbPTM, phosphoELM; PMID 10779545, 11844797, 16005851, 18978352, 26210919, 31871543]; CAMK2A [HPRD, KEA, PhosphoSite, SIGNOR, phosphoELM; PMID 10779545, 11844797, 18978352]; MAPK1 [SIGNOR; PMID 12670876]; MAPK3 [SIGNOR; PMID 12670876]; PRKACA [HPRD, PhosphoSite, phosphoELM]; PRKX [HPRD, PhosphoSite, phosphoELM]; PRKY [HPRD, PhosphoSite, phosphoELM]
- Phosphorylation at Tyr446 by YES1 [PhosphoSite]; FGR [PhosphoSite]
- Phosphorylation at Ser448 by PRKACA [PhosphoSite]
- Phosphorylation at Ser524 by PRKACA [PhosphoSite, SIGNOR, phosphoELM; PMID 15280375]; PRKX [PhosphoSite, phosphoELM]; PRKY [PhosphoSite, phosphoELM]
- Phosphorylation at Ser664 by MAPK1 [PhosphoSite, SIGNOR; PMID 12670876]; MAPK3 [SIGNOR; PMID 12670876]
- Phosphorylation at Ser671 by PRKACA [PhosphoSite]
- Binding partners, no direction known: CEP57L1 [HINT, InnateDB; PMID 25910212, 25416956]; CEP63 [HINT, HuRI, InnateDB, IntAct; PMID 25910212, 25416956, 31515488, 32296183]; COTL1 [BioGRID, DIP, HINT, HPRD, InnateDB, IntAct, Lit-BM-17, SPIKE; PMID 16924104, 19579006, 19807693, 25034252, 10051563, 11297527, 17145710]; DICER1 [HINT, Lit-BM-17; PMID 10051563, 19022417]; GRB2 [BioGRID, HINT, HPRD; PMID 7929073, 8585605]; HHIPL2 [HINT, InnateDB, IntAct; PMID 25910212, 25416956]; LTC4S [InnateDB, Lit-BM-17; PMID 19233132]; MAD1L1 [HINT, HuRI, InnateDB, IntAct; PMID 25910212, 25416956, 32296183]; NUTM1 [HuRI, IntAct; PMID 25416956, 31515488]; SYCE1 [HINT, InnateDB, IntAct; PMID 25910212, 25416956]

Intercellular roles and location: extracellular, intracellular
NetPath pathways: Interleukin-5 (IL-5)